EC 1.14.11.69: [histone H3]-trimethyl-L-lysine36 demethylase (BRENDA) (part 3 of 4)

Function (continued):
- physiological function (JMJD2A displays higher expression in glioma tissues than that in normal brain tissues and lower levels of H3K9me3/H3K36me3 are found in glioma tissues. Knockdown of JMJD2A expression attenuates the growth and colony formation in glioma cell lines U251, T98G, and U87MG, whereas JMJD2A overexpression results in opposing effects. JMJD2A knockdown reduces the growth of glioma T98G cells in vivo. JMJD2A activates the Akt-mTOR pathway and promotes protein synthesis in glioma cells via promoting phosphoinositide-dependent kinase-1 expression); Homo sapiens [Li 2020]
- physiological function (JMJD2A is implicated in transcriptional silencing and is associated with the retinoblastoma protein, class I HDACs, and the nuclear corepressor N-CoR. JMJD2A and its paralogue JMJD2D associate with the androgen receptor (AR) to upregulate the expression of AR-dependent genes. The transcriptional functions of JMJD2 enzymes appear to be context-dependent); Homo sapiens [Marmorstein 2009]
- physiological function (Jmjd2a and Jmjd2c both localize to H3K4me3-positive promoters, where they have widespread and redundant roles in preventing accumulation of H3K9me3 and H3K36me3. Jmjd2 catalytic activity is required for embryonic stem cell (ESC) maintenance. Jmjd2a and Jmjd2c are essential for early embryonic development. Recruitment of the Jmjd2 H3K9/H3K36 demethylases to H3K4me3-marked nucleosomes. Jmjd2a and Jmjd2c redundantly regulate histone methylation levels); Mus musculus [Pedersen 2016]
- physiological function (KDM4 activity is required for hematopoietic stem cell (HSC) maintenance in vivo. The combined knockout of Kdm4a, Kdm4b, and Kdm4c leads to reduction of myeloid and lymphoid cells. In conditional KDM4A/B/C triple-knockout mice, the knockout leads to accumulation of H3K9me3 on transcription start sites and the corresponding downregulation of expression of several genes in HSCs. Genes Taf1b and Nom1, are essential for the maintenance of hematopoietic cells); Mus musculus [Agger 2019]
- physiological function (KDM4A overexpression promotes chromatin state changes and recruitment of replication machinery and leads to localized copy gain of cytogenetic bands 1q12, 1q21, and Xq13.1 without global chromosome instability. KDM4A-amplified tumors have increased copy gains for these same regions. 1q12h copy gain occurs within a single cell cycle, requires S phase and is not stable but regenerated each cell division. Sites with increased copy number are rereplicated and have increased KDM4A, MCM and DNA polymerase occupancy. Suv39h1/KMT1A or HP1gamma overexpression suppresses the copy gain, while H3K9/K36 methylation interference promotes gain); Homo sapiens [Black 2013]
- physiological function (KDM4A specifically demethylates H3K36me2 and me3 both in vitro and in vivo. Heterochromatin Protein 1a (HP1a) associates with KDMA4A. The chromoshadow domain of HP1a and a HP1-interacting motif of KDM4A are responsible for this interaction. HP1a stimulates the histone H3K36 demethylation activity of dKDM4A. Loss of HP1a leads to increased level of histone H3K36me3); Drosophila melanogaster [Lin 2008b]
- physiological function (KdmA, a histone H3 demethylase with bipartite function, differentially regulates primary and secondary metabolism in Aspergillus nidulans. KdmA displays locus-specific histone H3 lysine demethylation activity); Aspergillus nidulans [Gacek-Matthews 2015]
- physiological function (RNAi depletion results in an increase in general trimethylation of H3-K9 and localizes H3-K36Me3 levels on meiotic chromosomes and triggers p53-dependent germline apoptosis); Caenorhabditis elegans [Whetstine 2006]
- physiological function (Rph1 and Gis1 are reported to regulate the expression of PHR1, a photolyase gene required for the light-dependent repair of pyrimidine dimers. Both demethylases contain two zinc fingers and are damage responsive repressors of PHR1. Rph1 positively affects transcription); Saccharomyces cerevisiae [Ryu 2014]
- physiological function (Rph1 functions as a specific demethylase for H3 K36me3 and K36me2, directly regulating Lys36 methylation in transcribed regions. Both JmjC-domain proteins Jhd1 and Rph1 are required for normal levels of RNA polymerase II crosslinking to genes. Overexpression of either Jhd1 or Rph1 bypasses the requirement for the positive elongation factor gene BUR1); Saccharomyces cerevisiae [Kim 2007b]
- physiological function (Rph1 is mainly a transcriptional repressor, more than 75% of Rph1-regulated genes show increased expression in the Rph1-deletion mutant. The binding motif 5'-CCCCTWA-3' is overrepresented in the promoters of Rph1-repressed genes. A significant proportion of Rph1-regulated genes respond to DNA damage and environmental stress. Rph1 is a labile protein, and Rad53 negatively modulates Rph1 protein level. The JmjN domain is important in maintaining protein stability and the repressive effect of Rph1); Saccharomyces cerevisiae [Liang 2013]
- physiological function (Rph1 might be a regulatory node connecting different signaling pathways responding to environmental stresses. Rph1 is mainly a transcriptional repressor. Rph1-regulated genes respond to DNA damage and environmental stress. Microarray analysis, overview); Saccharomyces cerevisiae [Liang 2011a]
- physiological function (anticancer agent nutlin kills MDM2-amplified cancer cells by altering histone methylation in an MDM2 proto-oncogene-dependent manner. MDM2 amplification increases histone methylation in nutlin-treated cells by causing depletion of histone demethylase JMJD2B. JMJD2B knockdown or inhibition increases H3K9/K36me3 levels, decreases ATG gene expression and autophagy, and sensitizes MDM2-nonamplified cells to apoptosis); Homo sapiens [Duan 2019]
- physiological function (c-Rph1, the catalytic core of Rph1, is responsible for the demethylase activity, which is essential for the transcription elongation of some actively transcribed genes); Saccharomyces cerevisiae [Chang 2010]
- physiological function (catalyzes the demethylation of di- and trimethylated Lys9 (reactions of EC 1.14.11.65 and 1.14.11.66) and Lys36 in histone H3 (reactions of EC 1.14.11.27 and 1.14.11.69). Jmjd2a responds to 5-hydroxytryptamine and promotes the expression of the brain-derived neurotrophic factor (Bdnf), a protein critically involved in neuropathic pain. JMJD2A binds to the promoter of Bdnf and demethylates H3K9me3 and H3K36me3 at the Bdnf promoter to promote the expression of Bdnf. JMJD2A promotes the expression of Bdnf during neuropathic pain and neuron-specific knockout of Jmjd2a blocks the hypersensitivity of mice undergoing chronic neuropathic pain); Mus musculus [Zhou 2017]
- physiological function (changes in histone H3 lysine methylation levels distinctly regulate rDNA silencing by recruiting different silencing proteins to rDNA, thereby contributing to rDNA silencing and nucleolar organization in yeast. The Rph1/Kdm4 demethylase is a JHDM3/JMJD2 orthologue and has in vivo demethylase activity toward H3K36me3/2. Enzyme Rph1 positively affects transcription); Saccharomyces cerevisiae [Ryu 2014]
- physiological function (dKDM4A demethylase activity regulates eu- and heterochromatic genes); Drosophila melanogaster [Lin 2012]
- physiological function (depletion of KDM4A in prostate cancer cells inhibits their proliferation and survival in vivo and vitro. Deubiquitinase USP1 regulates KDM4A K48-linked deubiquitination and stability. c-Myc is a key downstream effector of the USP1-KDM4A/androgen receptor axis in driving prostate cancer cell proliferation. Upregulation of KDM4A expression with high USP1 expression is observed in most prostate tumors and inhibition of USP1 promotes prostate cancer cells response to therapeutic agent enzalutamide); Mus musculus [Cui 2020]
- physiological function (histone H3.3 G34R substitution mutation, found in paediatric gliomas, causes widespread changes in H3K9me3 and H3K36me3 level by interfering with the KDM4 family of K9/K36 demethylases. Expression of a targeted single-copy of H3.3 G34R at endogenous levels induces chromatin alterations that are comparable to a KDM4 isoforms A/B/C triple-knockout. H3.3 G34R preferentially binds KDM4 while simultaneously inhibiting its enzymatic activity); Mus musculus [Voon 2018]
- physiological function (histone H3K36 demethylase Rph1/KDM4 regulates the expression of the photoreactivation gene PHR1, the demethylation at H3K36 is linked to UV sensitivity. Overexpression of Rph1 and H3K36A mutant reduced histone acetylation at the URS, which implies a crosstalk between histone demethylation and acetylation at the PHR1 promoter. Rph1 is a repressor of the DNA repair gene PHR1. Rph1 is dissociated from the PHR1 promoter in response to DNA damage. Rad53 regulates the expression of PHR1 and dissociation of Rph1 in response to DNA damage. Activated Rad53 complex phosphorylates Rph1 and S652A-mutated Rph1 impairs the dissociation in response to DNA damage); Saccharomyces cerevisiae [Liang 2011a]
- physiological function (histone demethylase Dmel\Kdm4A controls genes required for life span and male-specific sex determination in Drosophila melanogaster. Essential role for Dmel\Kdm4A in the transcriptional activation of genes involved in the aging process and male-specific neuronal formation and courtship behavior); Drosophila melanogaster [Lorbeck 2009]
- physiological function (histone demethylase JMJD2B regulates chromatin structure or gene expression by removing methyl residues from trimethylated lysine 9 on histone H3 and is required for tumor cell proliferation and survival in vitro and in vivo, and is overexpressed in gastric cancer); Homo sapiens [Li 2011]
- physiological function (histone demethylases such as members of the Jumonji family revert histone trimethylation. Unlike other demethylases, JmjD2/KDM4 proteins have been shown to remove both lysine 9 and 36 trimethyl marks. Dynamic histone modifications are critical for proper temporal control of neural crest gene expression in vivo. The histone demethylase, JumonjiD2A (JmjD2A/KDM4A), is expressed in the forming neural folds. Direct stage-specific interactions of JmjD2A with regulatory regions of neural crest genes, associated temporal modifications in methylation states of lysine residues are directly affected by JmjD2A activity. Chromatin modifications directly control neural crest genes in vertebrate embryos via modulating histone methylation. JmjD2A plays an important role in neural crest development. H3K9me3 and H3K36me3 occupancy regulates neural crest specifier expression in vivo); Gallus gallus [Strobl-Mazzulla 2010]
- physiological function (identification of dKDM4A-regulated genes, overview. Appropriate expression levels for some dKDM4A-regulated genes rely on the demethylase activity of dKDM4A, whereas others do not. Highly expressed, many demethylase-dependent and independent genes are devoid of H3K36me3 in wild-type as well as in dKDM4A mutant larvae. Some of the most strongly affected genes in dKDM4A mutant animals are not regulated by H3K36 methylation); Drosophila melanogaster [Crona 2013]
- physiological function (in mouse embryonic fibroblasts engineered for the inducible expression of KDM4B, upon inducing Kdm4b, H3K9/36me3 levels significantly decrease compared to non-induced controls, and H3K9me1 levels significantly increase, while H3K9me2 and H3K27me3 remain unchanged. Reduced H3K9/36me3 levels are restored after somatic nuclear transfer); Mus musculus [Wei 2017]
- physiological function (levels of H3K4me modulate temperature sensitive alleles of the transcriptional elongation complex Spt6-Spn1. The Rpd3S histone deacetylase complex is the H3K4me effector underlying these Spt6-Spn1 genetic interactions. H3K4 and H3K36 demethylases JHD2 and RPH1 mediate this combinatorial control of Rpd3S histone deacetylase complex); Saccharomyces cerevisiae [Lee 2018]
- physiological function (overexpression of JHDM3A abrogates recruitment of HP1 (heterochromatin protein 1) to heterochromatin. Knockdown of JHDM3A leads to increased levels of H3K9 methylation and upregulation of JHDM3A target gene ASCL2); Homo sapiens [Klose 2006]
- physiological function (overexpression of JMJD2A reduces H3-K9/K36 trimethylation levels in cultured cells); Homo sapiens [Whetstine 2006]
- physiological function (papillomaviruses DNA is histone-associated in infected cells. Reducing H3K36me3 by overexpression of KDM4A blocks productive viral replication. H3K36me3 is enriched on the 3' end of the early region of the high-risk papillomavirus HPV31 genome in a SETD2-dependent manner); Homo sapiens [Gautam 2018]
- physiological function (reducing H3K36me3 levels by overexpressing KDM4A reduces homologous recombination repair events. Tumor suppressor SETD2 is also required for homologous recombination repair events); Homo sapiens [Pfister 2014]
- physiological function (the JmjC histone lysine demethylases (KDMs) are epigenetic regulators involved in the removal of methyl groups from post-translationally modified lysyl residues within histone tails, modulating gene transcription); Homo sapiens [Hancock 2017]
- physiological function (the histone lysine demethylase KDM4A regulates H3K9 and H3K36 methylation states); Homo sapiens [Morera 2016]
- physiological function (various types of human cancers exhibit amplification or deletion of KDM4A-D members, which selectively demethylate H3K9 and H3K36, thus implicating their activity in promoting carcinogenesis); Homo sapiens [Kupershmit 2014]
- physiological function overexpression of Rph1 reduces the expression of photoreactivation gene PHR1 and increases UV sensitivity. Rph1 is associated at the upstream repression sequence of PHR1 through zinc-finger domains and is dissociated after UV irradiation. Overexpression of Rph1 and H3K36A mutant reduces histone acetylation at the URS. Protein Rad53 acts as an upstream regulator of Rph1 and dominates the phosphorylation of Rph1 that is required for efficient PHR1 expression and the dissociation of Rph1; Saccharomyces cerevisiae [Liang 2011b]

Expression:
- Jmjd2c expression is unaffected by 4-hydroxytamoxifen treatment, while Jmjd2a and Jmjd2b are downregulated; Mus musculus [Pedersen 2016]
- down-regulated (checkpoint kinase Rad53 negatively modulates Rph1 protein level); Saccharomyces cerevisiae [Liang 2011a]
- down-regulated (the crucial checkpoint protein Rad53 acts as an upstream regulator of Rph1 and dominates the phosphorylation of Rph1 that is required for efficient PHR1 expression and the dissociation of Rph1); Saccharomyces cerevisiae [Liang 2011a]
- down-regulated (upon 4-hydroxytamoxifen treatment, Jmjd2a and Jmjd2b become undetectable by Western blot, while expression levels for other Jmjd2 family members are unaltered); Mus musculus [Pedersen 2016]
- up-regulated (KDM4A expression is upregulated in phosphatase and tensin homolog knockout mouse prostate tissue); Mus musculus [Cui 2020]
- up-regulated (Rph1 is phosphorylated under oxidative stress, which leads to Rph1 dissociation and transcriptional activation. Rad53 may be the key kinase essential for Rph1 phosphorylation on oxidative stress with H2O2 treatment); Saccharomyces cerevisiae [Liang 2011a]
- up-regulated (mRNA and protein levels of Jmjd2a are significantly increased in the neurons of mouse undergoing neuropathic pain); Mus musculus [Zhou 2017]

Localisation:
- Jmjd2a and Jmjd2c both localize to H3K4me3-positive regions. Recruitment of the Jmjd2 H3K9/H3K36 demethylases to H3K4me3-marked nucleosomes; Mus musculus [Pedersen 2016]
- while KDM4C is associated with mitotic chromatin, KDM4A-B proteins are excluded from chromatin throughout prometaphase-telophase; Homo sapiens [Kupershmit 2014]
- chromatin (Rph1 is associated with a specific chromatin locus. Release of Rph1 from chromatin also required the phosphorylation at S652); Saccharomyces cerevisiae [Liang 2011a]
- chromatin (isozyme KDM4C is associated with chromatin during mitosis, residue R919 on the proximal Tudor domains of KDM4C is critical for its association with chromatin during mitosis. KDM4C protein is localized to mitotic chromatin from prometaphase to telophase); Homo sapiens [Kupershmit 2014]
- nucleosome (Rph1 associates with nucleosomes independently of H3 Lys36 methylation); Saccharomyces cerevisiae [Kim 2007b]
- nucleosome (recruitment of the Jmjd2 H3K9/H3K36 demethylases to H3K4me3-marked nucleosomes); Mus musculus [Pedersen 2016]
- nucleus; Drosophila melanogaster, Saccharomyces cerevisiae, Homo sapiens, Mus musculus, Aspergillus nidulans, Gallus gallus [Crona 2013, Liang 2011a, Lin 2012, Morera 2016, Pedersen 2016, Gacek-Matthews 2015, Li 2011, Black 2013, Pfister 2014, Strobl-Mazzulla 2010, Lorbeck 2009, Hillringhaus 2011, Liang 2013, Couture 2007, Ng 2007]

Source tissue:
- Dmel\Kdm4A expression during development in comparison to other JMJD2 enzymes, overview; Drosophila melanogaster [Lorbeck 2009]
- A-549 cell; Homo sapiens [Li 2009, Duan 2019]
- AGS cell; Homo sapiens [Li 2011]
- BEAS-2B cell; Homo sapiens [Li 2009]
- BGC-823 cell; Homo sapiens [Li 2011]
- bone marrow; Mus musculus [Agger 2019]
- bronchial epithelial cell; Homo sapiens [Li 2009]
- BxPC-3 cell; Homo sapiens [Ding 2020]
- carcinoma cell; Homo sapiens [Kupershmit 2014, Li 2011]
- carcinoma cell (JMJD2A protein is overexpressed in several tumors); Homo sapiens [An 2017]
- carcinoma cell (KDM4A is amplified and overexpressed in cancer cells of several tumor types); Homo sapiens [Black 2013]
- embryo (embryonic fibroblast); Mus musculus [Wei 2017]
- embryo (neural folds); Gallus gallus [Strobl-Mazzulla 2010]
- embryonic stem cell; Mus musculus [Pedersen 2016]
- fibroblast (embryonic fibroblast); Mus musculus [Wei 2017]
- gastric cancer cell (JMJD2B expression profile in gastric cancer, overview); Homo sapiens [Li 2011]
- HEK-293T cell; Homo sapiens [Tan 2011]
- HeLa cell; Homo sapiens [Li 2011, Tan 2011]
- HEP-3B cell; Homo sapiens [An 2017]
- hepatoma cell; Homo sapiens [An 2017]
- HGC-27 cell; Homo sapiens [Li 2011]
- HL-60 cell; Homo sapiens [Morera 2016]
- HPC-Y5 cell; Homo sapiens [Ding 2020]
- keratinocyte (foreskin kearinocyte); Homo sapiens [Gautam 2018]
- larva; Drosophila melanogaster [Lloret-Llinares 2008]
- larva (quantitative RT-PCRof dKDM4A expression analysis of wild-type and mutant enzymes in larvae); Drosophila melanogaster [Crona 2013]
- liver; Homo sapiens [An 2017]
- liver cancer cell; Homo sapiens [An 2017]
- lung cancer cell; Homo sapiens [Li 2009]
- MHM cell; Homo sapiens [Duan 2019]
- MiaPaCa-2 cell; Homo sapiens [Ding 2020]
- neural crest (JmjD2A transcripts are observed in the neural plate, neural plate border, and non-neural ectoderm, highest expression of JmjD2A at stage 5, decreasing from stage 8 onward); Gallus gallus [Strobl-Mazzulla 2010]
- PANC-1 cell; Homo sapiens [Ding 2020]
- peripheral blood cell; Mus musculus [Agger 2019]
- promyelocytic leukemia cell; Homo sapiens [Morera 2016]
- salivary gland; Drosophila melanogaster [Lloret-Llinares 2008]
- SJSA-1 cell; Homo sapiens [Duan 2019]
- stomach; Homo sapiens [Li 2011]
- T-REx 293 cell; Homo sapiens [Tan 2011]
- U2-OS cell; Homo sapiens [Hancock 2017, Kupershmit 2014, Duan 2019]

Post-translational modification:
- phosphoprotein (Rph1 is phosphorylated under oxidative stress, which leads to Rph1 dissociation and transcriptional activation. Rad53 may be the key kinase essential for Rph1 phosphorylation on oxidative stress with H2O2 treatment); Saccharomyces cerevisiae [Liang 2011a]
- phosphoprotein (the crucial checkpoint protein Rad53 acts as an upstream regulator of Rph1 and dominates the phosphorylation of Rph1 that is required for efficient PHR1 expression and the dissociation of Rph1. Release of Rph1 from chromatin also required the phosphorylation at S652); Saccharomyces cerevisiae [Liang 2011a]
- phosphoprotein phosphorylation of Rph1 is required for efficient PHR1 expression and the dissociation of Rph1; Saccharomyces cerevisiae [Liang 2011b]

Variants:
- JMJD2A knockout or overexpression in Hep-3B cells. Construction of JMJD2ADELTA mutant. A 39KD JMJD2A transcript, JMJD2ADELTA, is significantly increased in JMJD2A or miR372 overexpressing Hep3B cell line; Homo sapiens [An 2017]
- Jmjd2b knockdown by siRNA, leading to induction of p53 via activation of the DNA damage response pathway. p53 Inhibition significantly restored the clonogenic potential of AGS and HeLa cells treated with JMJD2B siRNA. Increased apoptosis in BGC-823 and HeLa cells but not AGS cells with JMJD2B siRNA knockdown. AGS cells are arrested at the G1 phase, but BGC-823 and HeLa cells are arrested at the S phase; Homo sapiens [Li 2011]
- construction of a P-element insertion mutant of dKDMA4, the mutant is homozygous viable, the P element insertion elevates the bulk level of histone H3K36me3 in mutant embryos. Overexpression of dKDM4A seems to only lead to demethylation of histone H3K36, since the level of histone H3K9me3 and H3K4me2 remains unchanged; Drosophila melanogaster [Lin 2008a]
- construction of transgenic lines carrying a UASGAL4-CG15835-Flag construct, where expression of dJMJD2(1)/CG15835 is under the control of the yeast activator GAL4, allowing its overexpression upon crossing with lines expressing GAL4. Overexpression of CG15835 results in spreading of HP1 into euchromatin and a strong decrease on the levels of H3K9me3 and H3K36me3; Drosophila melanogaster [Lloret-Llinares 2008]
- enzyme engineering and swapping of the C-terminus region containing the distal Tudor domain between isozymes KDM4C and KDM4A, construction of diverse chimeric enzyme mutants, overview. Chimera5, which encodes the first 934 amino acids of KDM4C fused with the last 129 amino acid containing the distal Tudor domain of KDM4A, is excluded from mitotic chromatin. On the other hand, chimera6 that encodes the first 954 amino acids of KDM4A fused to 101 amino acids of KDM4C, which includes its distal Tudor domain, remains excluded from chromatin. The C-terminus of KDM4C containing the distal Tudor domain is essential but not sufficient for its mitotic chromatin localization; Homo sapiens [Kupershmit 2014]
- enzyme engineering and swapping of the C-terminus region containing the distal Tudor domain between isozymes KDM4C and KDM4A, construction of diverse chimeric enzyme mutants, overview. Chimera5, which encodes the first 934 amino acids of KDM4C fused with the last 129 amino acid containing the distal Tudor domain of KDM4A, is excluded from mitotic chromatin. On the other hand, chimera6 that encodes the first 954 amino acids of KDM4A fused to 101 amino acids of KDM4C, which includes its distal Tudor domain, remains excluded from chromatin. The C-terminus of KDM4C containing the distal Tudor domain is essential but not sufficient for its mitotic chromatin localization. EGFP-KDM4CRDTF/DNLY mutant is excluded from mitotic chromatin. For isozyme knockout, U2OS cells are transfected with KDM4B-C siRNA sequences; Homo sapiens [Kupershmit 2014]
- generation of JmjC protein dKDM4A mutant allele, DELTAdKDM4A, with a deletion spanning from 47 nucleotides downstream of the ATG to the end of the gene by means of imprecise excision of the P-element P{GawB}NP0618; Drosophila melanogaster [Crona 2013]
- generation of a rph1DELTA deletion mutant, phenotype overview; Saccharomyces cerevisiae [Ryu 2014]
- generation of conditional Jmjd2a/Kdm4a, Jmjd2b/Kdm4b and Jmjd2c/Kdm4c/Gasc1 single, double and triple knockout mouse embryonic stem cells (ESCs). While individual Jmjd2 family members are dispensable for ESC maintenance and embryogenesis, combined deficiency for specifically Jmjd2a and Jmjd2c leads to early embryonic lethality and impaired ESC self-renewal, with spontaneous differentiation towards primitive endoderm under permissive culture conditions. Increased H3K9me3 levels in knockout ESCs compromise the expression of several Jmjd2a/c targets, including genes that are important for ESC self-renewal. Thus, continual removal of H3K9 promoter methylation by Jmjd2 demethylases represents a novel mechanism ensuring transcriptional competence and stability of the pluripotent cell identity. Phenotypes, overview; Mus musculus [Pedersen 2016]
- generation of dkdm4a mutant embryos, the dkdm4a allele contains a P-element inserted within the first exon of the gene and abrogates dKDM4A transcription; Drosophila melanogaster [Lin 2012]
- introduction of a di-glycine motif at the +3 to +4 positions of the H3K27 sequence, a site which shares sequence homology with the H3K9 sequence, enables JMJD2A to efficiently demethylate H3K27me3, cf. EC 1.14.11.68; Homo sapiens [Marmorstein 2009]
- overexpression bypasses the requirement for the positive elongation factor gene BUR1; Saccharomyces cerevisiae [Kim 2007a]
- overexpression of JmjD2A in fibroblasts specifically depletes H3K9me3 and H3K36me3; Gallus gallus [Strobl-Mazzulla 2010]
- the kdmA mutant shows a significant increase in H3K36me3 during primary metabolism at the aflR and ipnA locus and some slightly higher levels at the aptA genes, the mutant has reduced levels of sterigmatocystin compared to wild-type, mutant phenotype, overview. Deletion of kdmA in Aspergillus nidulans produces both positive and negative changes in transcriptional readouts and the number of affected genes is different under different conditions. KdmA deletion alters expression pattern of secondary metabolism cluster genes in secondary metabolism phase, analysis of the heat map for mean expression of previously annotated secondary metabolism clusters. Deletion of kdmA causes light lethality and sensitivity to oxidative stress during vegetative growth; Aspergillus nidulans [Gacek-Matthews 2015]
- transposition of the Ala-Pro motif of H3K27 to AARK(me3)SPAAT, to mimic the proline position in H3K36, resulted in no detectable activity; Homo sapiens [Ng 2007]
- D191A (site-directed mutagenesis, the mutant shows about 95%reduced activity with H3K9me3 compared to wild-type, and no activity with H3K36me3); Homo sapiens [Couture 2007]
- G133A (site-directed mutagenesis, the mutation in the catalytic domain abrogates enzyme activity); Gallus gallus [Strobl-Mazzulla 2010]
- G138A (site-directed mutagenesis, the mutation in the catalytic domain abrogates enzyme activity); Gallus gallus [Strobl-Mazzulla 2010]
- G165A (site-directed mutagenesis, the mutation in the catalytic domain abrogates enzyme activity); Gallus gallus [Strobl-Mazzulla 2010]
- G170A (site-directed mutagenesis, the mutation in the catalytic domain abrogates enzyme activity); Gallus gallus [Strobl-Mazzulla 2010]
- H195A (construction of a mutant dKDM4A in which a conserved amino acid in the iron-binding site is mutated to alanine, the mutant dKDM4A has no demethylation activity on histones H3K36me3 and H3K36me2); Drosophila melanogaster [Lin 2008a]
- H195A (site-directed mutagenesis); Drosophila melanogaster [Crona 2013]
- H195A (site-directed mutagenesis, mutation of an Fe2+ binding residue, abolishes demethylase activity of dJMJD2(1)/CG15835); Drosophila melanogaster [Lloret-Llinares 2008]
- H235A (catalytically deficient mutant); Saccharomyces cerevisiae [Liang 2011a]
- H235A catalytically deficient mutant; Saccharomyces cerevisiae [Liang 2011b]
- N290A (site-directed mutagenesis, the mutant shows no activity with H3K36me3 and almost no activity with H3K9me3); Homo sapiens [Couture 2007]
- N290D (site-directed mutagenesis, the mutant shows about 98%reduced activity with H3K9me3 compared to wild-type, and no activity with H3K36me3); Homo sapiens [Couture 2007]
- R919D (site-directed mutagenesis, the mutant is not associated with mitotic chromatin in contrast to the wild-type enzyme); Homo sapiens [Kupershmit 2014]
- S198M (site-directed mutagenesis, a KDM4C demethylase dead mutant); Homo sapiens [Kupershmit 2014]
- S288A (mutation augments activity, particularly toward H3K9me2); Homo sapiens [Couture 2007]

References:
[Kim 2007a] Kim, T.; Buratowski, S. Two Saccharomyces cerevisiae JmjC domain proteins demethylate histone H3 Lys36 in transcribed regions to promote elongation (2007), J. Biol. Chem., 282, 20827-20835.
[Lin 2008a] Lin, C.H.; Li, B.; Swanson, S.; Zhang, Y.; Florens, L.; Washburn, M.P.; Abmayr, S.M.; Workman, J.L. Heterochromatin protein 1a stimulates histone H3 lysine 36 demethylation by the Drosophila KDM4A demethylase (2008), Mol. Cell, 32, 696-706.
[Chang 2010] Chang, Y.; Wu, J.; Tong, X.J.; Zhou, J.Q.; Ding, J. Crystal structure of the catalytic core of Saccharomyces cerevesiae histone demethylase Rph1: insights into the substrate specificity and catalytic mechanism (2010), Biochem. J., 433, 295-302.
[Crona 2013] Crona, F.; Dahlberg, O.; Lundberg, L.E.; Larsson, J.; Mannervik, M. Gene regulation by the lysine demethylase KDM4A in Drosophila (2013), Dev. Biol., 373, 453-463.
[Liang 2011a] Liang, C.Y.; Hsu, P.H.; Chou, D.F.; Pan, C.Y.; Wang, L.C.; Huang, W.C.; Tsai, M.D.; Lo, W.S. The histone H3K36 demethylase Rph1/KDM4 regulates the expression of the photoreactivation gene PHR1 (2011), Nucleic Acids Res., 39, 4151-4165.
[Lin 2012] Lin, C.H.; Paulson, A.; Abmayr, S.M.; Workman, J.L. HP1a targets the Drosophila KDM4A demethylase to a subset of heterochromatic genes to regulate H3K36me3 levels (2012), PLoS ONE, 7, e39758.
[Hancock 2017] Hancock, R.L.; Masson, N.; Dunne, K.; Flashman, E.; Kawamura, A. The activity of JmjC histone lysine demethylase KDM4A is highly sensitive to oxygen concentrations (2017), ACS Chem. Biol., 12, 1011-1019 .
[Ryu 2014] Ryu, H.; Ahn, S. Yeast histone H3 lysine 4 demethylase Jhd2 regulates mitotic ribosomal DNA condensation (2014), BMC Biol., 12, 75 .
[Morera 2016] Morera, L.; Roatsch, M.; Fuerst, M.C.; Hoffmann, I.; Senger, J.; Hau, M.; Franz, H.; Schuele, R.; Heinrich, M.R.; Jung, M. 4-biphenylalanine- and 3-phenyltyrosine-derived hydroxamic acids as inhibitors of the JumonjiC-domain-containing histone demethylase KDM4A (2016), ChemMedChem, 11, 2063-2083 .
[Pedersen 2016] Pedersen, M.T.; Kooistra, S.M.; Radzisheuskaya, A.; Laugesen, A.; Johansen, J.V.; Hayward, D.G.; Nilsson, J.; Agger, K.; Helin, K. Continual removal of H3K9 promoter methylation by Jmjd2 demethylases is vital for ESC self-renewal and early development (2016), EMBO J., 35, 1550-1564 .
[Gacek-Matthews 2015] Gacek-Matthews, A.; Noble, L.M.; Gruber, C.; Berger, H.; Sulyok, M.; Marcos, A.T.; Strauss, J.; Andrianopoulos, A. KdmA, a histone H3 demethylase with bipartite function, differentially regulates primary and secondary metabolism in Aspergillus nidulans (2015), Mol. Microbiol., 96, 839-860 .
[Kupershmit 2014] Kupershmit, I.; Khoury-Haddad, H.; Awwad, S.W.; Guttmann-Raviv, N.; Ayoub, N. KDM4C (GASC1) lysine demethylase is associated with mitotic chromatin and regulates chromosome segregation during mitosis (2014), Nucleic Acids Res., 42, 6168-6182 .
[An 2017] An, J.; Xu, J.; Li, J.; Jia, S.; Li, X.; Lu, Y.; Yang, Y.; Lin, Z.; Xin, X.; Wu, M.; Zheng, Q.; Pu, H.; Gui, X.; Li, T.; Lu, D. HistoneH3 demethylase JMJD2A promotes growth of liver cancer cells through up-regulating miR372 (2017), Oncotarget, 8, 49093-49109 .
[Li 2011] Li, W.; Zhao, L.; Zang, W.; Liu, Z.; Chen, L.; Liu, T.; Xu, D.; Jia, J. Histone demethylase JMJD2B is required for tumor cell proliferation and survival and is overexpressed in gastric cancer (2011), Biochem. Biophys. Res. Commun., 416, 372-378 .
[Marmorstein 2009] Marmorstein, R.; Trievel, R.C. Histone modifying enzymes structures, mechanisms, and specificities (2009), Biochim. Biophys. Acta, 1789, 58-68 .
[Li 2009] Li, Q.; Ke, Q.; Costa, M. Alterations of histone modifications by cobalt compounds (2009), Carcinogenesis, 30, 1243-1251 .
[Whetstine 2006] Whetstine, J.R.; Nottke, A.; Lan, F.; Huarte, M.; Smolikov, S.; Chen, Z.; Spooner, E.; Li, E.; Zhang, G.; Colaiacovo, M.; Shi, Y. Reversal of histone lysine trimethylation by the JMJD2 family of histone demethylases (2006), Cell, 125, 467-481 .
[Black 2013] Black, J.C.; Manning, A.L.; Van Rechem, C.; Kim, J.; Ladd, B.; Cho, J.; Pineda, C.M.; Murphy, N.; Daniels, D.L.; Montagna, C.; Lewis, P.W.; Glass, K.; Allis, C.D.; Dyson, N.J.; Getz, G.; Whetstine, J.R. KDM4A lysine demethylase induces site-specific copy gain and rereplication of regions amplified in tumors (2013), Cell, 154, 541-555 .
[Pfister 2014] Pfister, S.X.; Ahrabi, S.; Zalmas, L.P.; Sarkar, S.; Aymard, F.; Bachrati, C.Z.; Helleday, T.; Legube, G.; La Thangue, N.B.; Porter, A.C.; Humphrey, T.C. SETD2-dependent histone H3K36 trimethylation is required for homologous recombination repair and genome stability (2014), Cell Rep., 7, 2006-2018 .
[Strobl-Mazzulla 2010] Strobl-Mazzulla, P.H.; Sauka-Spengler, T.; Bronner-Fraser, M. Histone demethylase JmjD2A regulates neural crest specification (2010), Dev. Cell, 19, 460-468 .
[Lee 2018] Lee, K.; Ranger, M.; Meneghini, M. Combinatorial genetic control of Rpd3S through histone H3K4 and H3K36 methylation in budding yeast (2018), G3 (Bethesda), 8, 3411-3420 .
[Lorbeck 2009] Lorbeck, M.T.; Singh, N.; Zervos, A.; Dhatta, M.; Lapchenko, M.; Yang, C.; Elefant, F. The histone demethylase Dmel\Kdm4A controls genes required for life span and male-specific sex determination in Drosophila (2009), Gene, 450, 8-17 .
[Kim 2007b] Kim, T.; Buratowski, S. Two Saccharomyces cerevisiae JmjC domain proteins demethylate histone H3 Lys36 in transcribed regions to promote elongation (2007), J. Biol. Chem., 282, 20827-20835 .
[Hillringhaus 2011] Hillringhaus, L.; Yue, W.W.; Rose, N.R.; Ng, S.S.; Gileadi, C.; Loenarz, C.; Bello, S.H.; Bray, J.E.; Schofield, C.J.; Oppermann, U. Structural and evolutionary basis for the dual substrate selectivity of human KDM4 histone demethylase family (2011), J. Biol. Chem., 286, 41616-41625 .
[Duan 2019] Duan, L.; Perez, R.E.; Lai, X.; Chen, L.; Maki, C.G. The histone demethylase JMJD2B is critical for p53-mediated autophagy and survival in Nutlin-treated cancer cells (2019), J. Biol. Chem., 294, 9186-9197 .
[Liang 2013] Liang, C.Y.; Wang, L.C.; Lo, W.S. Dissociation of the H3K36 demethylase Rph1 from chromatin mediates derepression of environmental stress-response genes under genotoxic stress in Saccharomyces cerevisiae (2013), Mol. Biol. Cell, 24, 3251-3262 .
[Lin 2008b] Lin, C.H.; Li, B.; Swanson, S.; Zhang, Y.; Florens, L.; Washburn, M.P.; Abmayr, S.M.; Workman, J.L. Heterochromatin protein 1a stimulates histone H3 lysine 36 demethylation by the Drosophila KDM4A demethylase (2008), Mol. Cell, 32, 696-706 .
[Tan 2011] Tan, M.K.; Lim, H.J.; Harper, J.W. SCF(FBXO22) regulates histone H3 lysine 9 and 36 methylation levels by targeting histone demethylase KDM4A for ubiquitin-mediated proteasomal degradation (2011), Mol. Cell. Biol., 31, 3687-3699 .
[Couture 2007] Couture, J.; Collazo, E.; Ortiz-Tello, P.A.; Brunzelle, J.S.; Trievel, R.C. Specificity and mechanism of JMJD2A, a trimethyllysine-specific histone demethylase (2007), Nat. Struct. Mol. Biol., 14, 689-695 .
[Klose 2006] Klose, R.J.; Yamane, K.; Bae, Y.; Zhang, D.; Erdjument-Bromage, H.; Tempst, P.; Wong, J.; Zhang, Y. The transcriptional repressor JHDM3A demethylates trimethyl histone H3 lysine 9 and lysine 36 (2006), Nature, 442, 312-316 .
[Ng 2007] Ng, S.S.; Kavanagh, K.L.; McDonough, M.A.; Butler, D.; Pilka, E.S.; Lienard, B.M.; Bray, J.E.; Savitsky, P.; Gileadi, O.; von Delft, F.; Rose, N.R.; Offer, J.; Scheinost, J.C.; Borowski, T.; Sundstrom, M.; Schofield, C.J.; Oppermann, U. Crystal structures of histone demethylase JMJD2A reveal basis for substrate specificity (2007), Nature, 448, 87-91 .
[Lloret-Llinares 2008] Lloret-Llinares, M.; Carre, C.; Vaquero, A.; de Olano, N.; Azorin, F. Characterization of Drosophila melanogaster JmjC+N histone demethylases (2008), Nucleic Acids Res., 36, 2852-2863 .
[Liang 2011b] Liang, C.; Hsu, P.; Chou, D.; Pan, C.; Wang, L.; Huang, W.; Tsai, M.; Lo, W. The histone H3K36 demethylase Rph1/KDM4 regulates the expression of the photoreactivation gene PHR1 (2011), Nucleic Acids Res., 39, 4151-4165 .
[Gautam 2018] Gautam, D.; Johnson, B.A.; Mac, M.; Moody, C.A. SETD2-dependent H3K36me3 plays a critical role in epigenetic regulation of the HPV31 life cycle (2018), PLoS Pathog., 14, e1007367 .
[Wei 2017] Wei, J.; Antony, J.; Meng, F.; MacLean, P.; Rhind, R.; Laible, G.; Oback, B. KDM4B-mediated reduction of H3K9me3 and H3K36me3 levels improves somatic cell reprogramming into pluripotency (2017), Sci. Rep., 7, 7514 .
[Agger 2019] Agger, K.; Nishimura, K.; Miyagi, S.; Messling, J.E.; Rasmussen, K.D.; Helin, K. The KDM4/JMJD2 histone demethylases are required for hematopoietic stem cell maintenance (2019), Blood, 134, 1154-1158 .
[Li 2020] Li, M.; Cheng, J.; Ma, Y.; Guo, H.; Shu, H.; Huang, H.; Kuang, Y.; Yang, T. The histone demethylase JMJD2A promotes glioma cell growth via targeting Akt-mTOR signaling (2020), Cancer Cell Int., 20, 101 .
[Cui 2020] Cui, S.Z.; Lei, Z.Y.; Guan, T.P.; Fan, L.L.; Li, Y.Q.; Geng, X.Y.; Fu, D.X.; Jiang, H.W.; Xu, S.H. Targeting USP1-dependent KDM4A protein stability as a potential prostate cancer therapy (2020), Cancer Sci., 111, 1567-1581 .
[Ding 2020] Ding, G.; Xu, X.; Li, D.; Chen, Y.; Wang, W.; Ping, D.; Jia, S.; Cao, L. Fisetin inhibits proliferation of pancreatic adenocarcinoma by inducing DNA damage via RFXAP/KDM4A-dependent histone H3K36 demethylation (2020), Cell Death Dis., 11, 893 .
[Zhou 2017] Zhou, J.; Wang, F.; Xu, C.; Zhou, Z.; Zhang, W. The histone demethylase JMJD2A regulates the expression of BDNF and mediates neuropathic pain in mice (2017), Exp. Cell Res., 361, 155-162 .
[Voon 2018] Voon, H.P.J.; Udugama, M.; Lin, W.; Hii, L.; Law, R.H.P.; Steer, D.L.; Das, P.P.; Mann, J.R.; Wong, L.H. Inhibition of a K9/K36 demethylase by an H3.3 point mutation found in paediatric glioblastoma (2018), Nat. Commun., 9, 3142 .